MNXR162892: Triacylglycerol lipase extracellular nC181d9d12

Reaction: 1 2 Diacyl sn glycerol nC182d9d12 + (9Z,12Z)-octadecadienoate = Triacylglycerol nC182d9d12 + H2O
Not balanced or not checked.
Compounds:
- 1 2 Diacyl sn glycerol nC182d9d12 (MNXM1092761; biggM:dag182d9d12)
- (9Z,12Z)-octadecadienoate (MNXM1108069; chebi:30245), C18H31O2, charge -1, SMILES CCCCC/C=C\C/C=C\CCCCCCCC(=O)[O-]
- Triacylglycerol nC182d9d12 (MNXM1094221; biggM:tag182d9d12)
- H2O (WATER; mnx:WATER), H2O, charge 0, SMILES [H]O[H]

The same reaction in each source database:
- BiGG TAGLIPA182d9d12 (Triacylglycerol lipase extracellular nC181d9d12): H+ + Linoleic acid (all cis C18:2) n-6 + 1 2 Diacyl sn glycerol  nC182d9d12 = H2O H2O + Triacylglycerol  nC182d9d12
